Caption: Ingenuity Pathway Analysis (IPA) overview. IPA network demonstrating the complexity and interconnectedness of miRNAs and their relationship to the ETC, beta-oxidation, and PPAR signaling. The mitochondrial dysfunction network was generated through the use of QIAGEN’s Ingenuity Pathway Analysis (IPA*, QIAGEN Redwood City, http://www.ingenuity.com).
Paper: Role of microRNA in metabolic shift during heart failure. Mark V. Pinti, et al. Am J Physiol Heart Circ Physiol. 2017 Jan 1;312(1):H33-H45. PMC5283914, F2
Pathway figure: Ingenuity Pathway Analysis (IPA) overview
